Pathway: S-adenosyl-L-methionine biosynthesis
Organism: Methanococcus maripaludis (strain C7 / ATCC BAA-1331)

Class: Amino-acid biosynthesis

Member: 5'-deoxyadenosine deaminase, gene dadD (MmarC7_0735), UniProt A6VH76, EC 3.5.4.41, 3.5.4.31, 3.5.4.4, 3.5.4.28
  5'-deoxyadenosine + H2O + H(+) => 5'-deoxyinosine + NH4(+) [RHEA:42892]
  S-adenosyl-L-homocysteine + H2O + H(+) => S-inosyl-L-homocysteine + NH4(+) [RHEA:20716]
  S-methyl-5'-thioadenosine + H2O + H(+) => S-methyl-5'-thioinosine + NH4(+) [RHEA:25025]
  adenosine + H2O + H(+) => inosine + NH4(+) [RHEA:24408]
  Cofactors: Zn(2+)
  Evidence for the pathway: by sequence model

Sub-pathway: S-adenosyl-L-methionine from L-methionine
Step 1 of 1: S-adenosylmethionine synthase, gene mat (MmarC7_0913), UniProt A6VHQ4, EC 2.5.1.6
  L-methionine + ATP + H2O = S-adenosyl-L-methionine + phosphate + diphosphate [RHEA:21080]
  Cofactors: Mg(2+)
  Evidence for the pathway: by sequence model
